# Revefenacin (USAN/INN)
KEGG drug D10978
Also called: Yupelri (TN)

Properties
- Formula: C35H43N5O4
- Exact mass: 597.3315
- Mol weight: 597.747

Efficacy
- Antiasthmatic, Muscarinic acetylcholine receptor antagonist

Diseases
- Chronic obstructive pulmonary disease

Targets
- CHRM3

Pathways of the targets
- Neuroactive ligand-receptor interaction (hsa04080)
- Cholinergic synapse (hsa04725)

Classification
- Anatomical Therapeutic Chemical (ATC) classification > R RESPIRATORY SYSTEM > R03 DRUGS FOR OBSTRUCTIVE AIRWAY DISEASES > R03B OTHER DRUGS FOR OBSTRUCTIVE AIRWAY DISEASES, INHALANTS > R03BB Anticholinergics > R03BB08 Revefenacin
- USP drug classification > Respiratory Tract/Pulmonary Agents > Bronchodilators, Anticholinergic > Revefenacin
- Target-based classification of drugs > G Protein-coupled receptors > Rhodopsin family > Acetylcholine (muscarinic) > CHRM3
- New drug approvals in the USA [br08319.html] > New molecular entities and new therapeutic biological products
- New drug approvals in the USA, Europe and Japan [br08328.html] > Approval dates by FDA, EMA and PMDA

Comment
- Treatment of chronic obstructive pulmonary disease
- ATC code: R03BB08
- Product: D10978<US>

Cross-references
- CAS: 864750-70-9
- PubChem: 342581822
